2,3-dehydrokievitone (cpd24645) in ModelSEED biochemistry

formula C20H17O6, charge -1, mass 354.0; SMILES CC(C)=CCc1c([O-])cc(O)c2c(=O)c(-c3ccc(O)cc3O)coc12; InChIKey RWDSADRZXTYPMY-UHFFFAOYSA-M

MetaCyc CPD-6645

Formed in:
- DMAPP + 2'-Hydroxygenistein => PPi + 2,3-dehydrokievitone (rxn24264, EC 2.5.1.1)
Consumed in:
- NADPH + 2 H+ + 2,3-dehydrokievitone <=> NADP + Kievitone (rxn24265)